Automatic matches of the figure's words to Homo sapiens gene names (unchecked): PLCB1, NOC2L, NONO, PLCB3, PLCG1, CDKN2A, PLCZ1, PLCE1, PLCB2, PLCD1, PLCD3, PLCD4, PLCG2, PLCB4

Caption: Summary of nitrate signaling and assimilation. Nitrate is sensed and transported by the NRT1.1 transceptor, changing its affinity by modifications of phosphorylation status and triggering a signaling pathway. Under low nitrate conditions, CIPK23 phosphorylates NRT1.1, changing it into a high-affinity transporter. Nitrate sensing elicits changes in the phosphorylation status of NRT1.1, and activates, through PLC, calcium influx, which acts as a second messenger (A). This cascade mediates changes in the expression of transcription factors (TGA1/4*) and genes involved in nitrate transport (NRT2.1, NRT2.2 and NRT3.1) and nitrate assimilation (NIA1 and NiR). On the other hand, AFB3 is regulated by nitrate in a PLC- and calcium-independent pathway (B). ABF3 modulates the expression of NAC4 and OBP4, with subsequent effects on root remodeling. Finally, nitrate assimilation (C) produces organic N, which induces miR393 and represses miR167, regulating the abundance of AFB3 and ARF8, respectively. Nitrate-responsive genes are depicted in lilac, transcription factors in purple, and microRNAs in pink. For clarity purposes, the cell nucleus is not shown. *TGA1 and TGA4 are redundant regulatory factors that mediate nitrate responses in Arabidopsis roots. However, the connection between TGA4 and the PLC–calcium pathway has not been experimentally validated. Other relevant transcription factors, such as HRS1 and NLP7, were not included in this figure because their connection with calcium signaling is currently unknown. (This figure is available in colour at JXB online.)
Paper: Nitrate signaling and early responses in Arabidopsis roots. Soledad F Undurraga, et al. J Exp Bot. 2017 May 1;68(10):2541-2551. PMC5854014, Fig. 1
Pathway figure: Summary of nitrate signaling and assimilation
